Candidate Homo sapiens genes, from OCR of the figure and alias matching: PAK1, TLR4, CTNNB1, WNT7A, WNT7B, WNT9A, CCND1, MYC, CDH1, TNF, MYD88, PTEN

Caption: Mechanisms by which Fusobacterium nucleatum may contribute to colorectal carcinogenesis [This figure was created using MedPeer (www.medpeer.cn)]. The expression of β-catenin and NF-κB is mediated by the LPS of Fusobacterium nucleatum via TLR4. Additionally, through binding to E-cadherin, FadA promotes the Wnt/β-catenin pathway. By binding to the host factor Gal-GalNAc in CRC tissues, Fap 2 facilitates the nuclear colonization of F. nucleatum. The carcinogenic consequences of CRC are related to these pathogen-host interactions. OMV stimulates the production of pro-inflammatory cytokines, such as TNF and IL-8, and promotes intestinal inflammation by activating TLR-4 and affecting NF-κB signaling. By suppressing PTEN protein expression, miR-21 promotes proliferation and invasion of CRC cells
Paper: Oral microbiota: the overlooked catalyst in cancer initiation and progression. Xinlin Wang, et al. Front Cell Dev Biol. 2024;12(NA). PMC11769975, F1
Pathway figure: Mechanisms by which Fusobacterium nucleatum may contribute to colorectal carcinogenesis [This figure was created using MedPeer (www
